Reaction: 2 Fe(2+) + 2 Ferrioxamine-B + riboflavin = 2 Ferrioxamine-B-fe + 4a,5-dihydroriboflavin
Not balanced or not checked.
Compounds:
- Fe(2+) (MNXM1370983; chebi:29033), Fe, charge 2, SMILES [Fe+2]
- Ferrioxamine-B (MNXM146390; biggM:feroxB)
- riboflavin (MNXM270; chebi:57986), C17H19N4O6, charge -1, SMILES CC1=C(C)C=C2C(=C1)N=C1C(=O)[N-]C(=O)N=C1N2C[C@H](O)[C@H](O)[C@H](O)CO
- Ferrioxamine-B-fe (MNXM146391; biggM:feroxBfe)
- 4a,5-dihydroriboflavin (MNXM727501; chebi:8798), C17H22N4O6, charge 0, SMILES CC1=C(C)C=C2C(=C1)NC1C(=O)NC(=O)N=C1N2C[C@H](O)[C@H](O)[C@H](O)CO

The same reaction in each source database:
- BiGG: 2 Fe2+ mitochondria + 2 H+ + Riboflavin C17H20N4O6 + 2 Ferrioxamine-B = Reduced riboflavin + 2 Ferrioxamine-B-fe

Names: Ferrioxamine Fe III reduction and offloading

Source identifiers: BiGG FEROXBFER3
MetaNetX MNXR143106
